Protein: INTS11 (integrator complex subunit 11)
Species: Homo sapiens
Database: PhosphoSitePlus regulatory sites
Protein type: EC 3.1.27.-; RNA processing; Ribonuclease
UniProt: Q5TA45

Modified sites with a known effect (3):
- K381 sumoylation: GRQVLEVkMQVEYMS | domain RMMBL | function: molecular association, regulation; intracellular localization | note: regulates Integrator subcellular localization and interaction with integrator subunits | PMID 36454007
- K462 sumoylation: GISLGLLkREMAQGL | function: molecular association, regulation; intracellular localization | note: regulates Integrator subcellular localization and interaction with integrator subunits | PMID 36454007
- K475 sumoylation: GLLPEAKkPRLLHGT | function: molecular association, regulation; intracellular localization | note: regulates Integrator subcellular localization and interaction with integrator subunits | PMID 36454007
